Pathway figure: Proposed biochemical pathway for the synthesis of eugenol and isoeugenol from phenylalanine and hypothetical reaction mechanisms for EGS1 and IGS1
Paper: Eugenol and isoeugenol, characteristic aromatic constituents of spices, are biosynthesized via reduction of a coniferyl alcohol ester. Takao Koeduka, et al. Proc Natl Acad Sci U S A. 2006 Jun 27;103(26):10128-10133. PMC1502517, F6

Caption: Proposed biochemical pathway for the synthesis of eugenol and isoeugenol from phenylalanine and hypothetical reaction mechanisms for EGS1 and IGS1. (A) The multiple steps in the biosynthetic pathway from phenylalanine to coniferyl alcohol, an intermediate in the synthesis of lignin and lignans, were previously identified. (B) Hypothetical nucleophilic displacement mechanism, where reduction through hydride attack accompanies loss of an acyl leaving group possibly facilitated by stabilization of the negatively charged transition state of the acyl moiety through proton donation. B (in blue) represents a putative general base/hydrogen bond donor–acceptor hydrogen-bonded to the p-hydroxy group of coniferyl acetate. A (in red) represents a general acid/hydrogen bond donor–acceptor. (C) Hypothetical mechanism where formation of a quinone methide intermediate precedes reduction (). It is not currently known which of the two hydrogens from the NADPH molecule (both shown in green) are transferred (in the form of a hydride) to the phenylpropanoid substrate. Hydrogen atoms not involved in the reaction are not shown.
